Organism: Homo sapiens
Category: Drug Action

Compounds and other labels in the diagram
Aripiprazole

Pathway: Aripiprazole Drug Metabolism Action Pathway (PW145324)